Curated chemical-gene interactions, Comparative Toxicogenomics Database
Organism: Homo sapiens

The compound results in decreased expression of mRNA:
- ABCA1, AIF1, ANLN, ASPM, BCAT1, BIRC5, BLM, BUB1B, CCNE2, CDC25B, CDC7, CDK1, CDK2, CDK4, CDKN2C, CDKN3, CENPA, CENPE, CENPF, CSRP2, DDX11, DLEU2, DNASE1, E2F7, E2F8, EMP2, EZH2, FEN1, FGA, FGB, FGG, G0S2, GAS2, GINS1, GINS2, GTSE1, HAUS1, HIRIP3, HMGB2, KAT2B, KCNMA1, KIF11, KIF15, KIF2C, KITLG, MCM2, MCM4, MCM7, MKI67, MSH2, MSH6, MYBL2, NASP, NCAPG, NCAPG2, NCK2, NDC80, NEIL3, NEK2, PARD3B, PBK, PDGFRA, PLK1, PLK4, POLA2, POLD3, POLE2, POLQ, PRC1, RAD51AP1, RAD51C, RARRES1, RFC3, RFC5, RNASEH2A, RRM2, SASH1, SESN1, SESN3, SI, SKP2, SMC4, SSTR1, TCF7L1, TGFBI, TK1, TOP2A, TPX2, TTK, UHRF1, ZFP36L2 (PMID 17951470)
- CLDN1 (PMID 16650747)

The compound results in increased expression of mRNA:
- AREG, ARHGEF2, BRF2, CDKN1A, CDKN1C, CDKN2B, CREB3L3, CRIP1, DUSP1, DUSP6, DYNC1H1, EGF, EMP1, ENPP7, EREG, FABP6, GPNMB, HBEGF, HK2, HMGA1, HMGA2, IFITM1, INSIG1, ISG20, JAG1, KLF4, MAP2K5, MAPRE3, MXD1, MXI1, MYC, POLD4, POLR3D, PPARG, RECQL, RGS2, RHOB, S100G, SFN, SLC22A4, SLC29A2, TM4SF4, TP53INP2, UCHL1, VDR, YWHAH (PMID 17951470)
- CLDN4, OCLN, TJP1 (PMID 16650747)

The compound affects the localization of protein:
- FOXO1 (PMID 15992797)

Interactions in context:
- bisphenol A diglycidyl ether inhibits the reaction [[cis-9, trans-11-conjugated linoleic acid co-treated with the compound] results in increased expression of PPARG protein] (PMID 36875279)
- [cis-9, trans-11-conjugated linoleic acid co-treated with the compound] results in increased expression of PPARG protein (PMID 36875279)
- the compound results in increased phosphorylation of and affects the localization of TP53 protein (PMID 15992797)

Effects on cell and tissue processes:
- [cis-9, trans-11-conjugated linoleic acid co-treated with the compound] results in increased apoptotic process, in HCT116 Cells (PMID 36875279)
- [cis-9, trans-11-conjugated linoleic acid co-treated with the compound co-treated with bisphenol A diglycidyl ether] results in decreased cellular metabolic process, in HCT116 Cells (PMID 36875279)
- [cis-9, trans-11-conjugated linoleic acid co-treated with the compound] results in decreased cellular metabolic process, in HCT116 Cells (PMID 36875279)
- [[cis-9, trans-11-conjugated linoleic acid co-treated with the compound] affects mitotic cell cycle process] which results in increased G0 to G1 transition, in HCT116 Cells (PMID 36875279)
- [[cis-9, trans-11-conjugated linoleic acid co-treated with the compound co-treated with bisphenol A diglycidyl ether] affects mitotic cell cycle process] which results in increased G0 to G1 transition, in HCT116 Cells (PMID 36875279)
- [cis-9, trans-11-conjugated linoleic acid co-treated with the compound] affects glucose import, in HCT116 Cells (PMID 36875279)
- [[cis-9, trans-11-conjugated linoleic acid co-treated with the compound] affects glucose import] which results in decreased import of Deoxyglucose, in HCT116 Cells (PMID 36875279)
- [cis-9, trans-11-conjugated linoleic acid co-treated with the compound co-treated with bisphenol A diglycidyl ether] affects glucose import, in HCT116 Cells (PMID 36875279)
- [[cis-9, trans-11-conjugated linoleic acid co-treated with the compound co-treated with bisphenol A diglycidyl ether] affects glucose import] which results in decreased import of Deoxyglucose, in HCT116 Cells (PMID 36875279)
- [cis-9, trans-11-conjugated linoleic acid co-treated with the compound] inhibits the reaction [[bisphenol A diglycidyl ether affects glucose import] which results in increased import of Deoxyglucose], in HCT116 Cells (PMID 36875279)
- [cis-9, trans-11-conjugated linoleic acid co-treated with the compound] affects mitotic cell cycle process, in HCT116 Cells (PMID 36875279)
- [cis-9, trans-11-conjugated linoleic acid co-treated with the compound co-treated with bisphenol A diglycidyl ether] affects mitotic cell cycle process, in HCT116 Cells (PMID 36875279)
- [cis-9, trans-11-conjugated linoleic acid co-treated with the compound] affects NAD metabolic process, in HCT116 Cells (PMID 36875279)
- [[cis-9, trans-11-conjugated linoleic acid co-treated with the compound] affects NAD metabolic process] which results in decreased abundance of NAD, in HCT116 Cells (PMID 36875279)
- [cis-9, trans-11-conjugated linoleic acid co-treated with the compound co-treated with bisphenol A diglycidyl ether] affects NAD metabolic process, in HCT116 Cells (PMID 36875279)
- [[cis-9, trans-11-conjugated linoleic acid co-treated with the compound co-treated with bisphenol A diglycidyl ether] affects NAD metabolic process] which results in increased abundance of NAD, in HCT116 Cells (PMID 36875279)
- [cis-9, trans-11-conjugated linoleic acid co-treated with the compound] affects prostaglandin metabolic process, in HCT116 Cells (PMID 36875279)
- [[cis-9, trans-11-conjugated linoleic acid co-treated with the compound] affects prostaglandin metabolic process] which results in decreased abundance of Dinoprostone, in HCT116 Cells (PMID 36875279)
- [cis-9, trans-11-conjugated linoleic acid co-treated with the compound co-treated with bisphenol A diglycidyl ether] affects prostaglandin metabolic process, in HCT116 Cells (PMID 36875279)
- [[cis-9, trans-11-conjugated linoleic acid co-treated with the compound co-treated with bisphenol A diglycidyl ether] affects prostaglandin metabolic process] which affects the abundance of Dinoprostone, in HCT116 Cells (PMID 36875279)
- [cis-9, trans-11-conjugated linoleic acid co-treated with the compound] affects regulation of mitochondrial membrane potential, in HCT116 Cells, Mitochondria (PMID 36875279)

Compound: trans-10,cis-12-conjugated linoleic acid (MeSH C496197)
